pathway: Isoquinoline alkaloid biosynthesis

ModelSEED model template for Gram-positive bacteria, version 7. Each reaction is followed by the functional roles that bring it into a model.

NADH + O2 + H+ + Tyramine => H2O + NAD + Dopamine (rxn01716; conditional)
Dopamine + Protocatechuatealdehyde <=> H2O + H+ + (S)-Norlaudanosoline (rxn02858; conditional)
S-Adenosyl-L-methionine + (S)-Norlaudanosoline <=> S-Adenosyl-homocysteine + H+ + (S)-6-O-Methylnorlaudanosoline (rxn03529; conditional)
S-Adenosyl-L-methionine + (S)-6-O-Methylnorlaudanosoline <=> S-Adenosyl-homocysteine + H+ + (S)-Nororientaline (rxn03528; conditional)
NAD + Morphine <=> NADH + H+ + Morphinone (rxn02565; conditional)
NADP + Morphine <=> NADPH + H+ + Morphinone (rxn02566; conditional)
NADPH + 1,2-Dehydroreticuline <=> NADP + (R)-Reticuline (rxn03211; conditional)
NADPH + O2 + H+ + (R)-Reticuline => 2 H2O + NADP + Salutaridine (rxn03212; conditional)
NADP + Salutaridinol <=> NADPH + H+ + Salutaridine (rxn03213; conditional)
Acetyl-CoA + Salutaridinol => CoA + Salutaridinol acetate (rxn03231; conditional)
Salutaridinol acetate <=> Acetate + H+ + Thebaine (rxn11618; gapfilling)
NADP + Codeine <=> NADPH + H+ + Codeinone (rxn03473; conditional)
Codeinone <=> Neopinone (rxn03474; gapfilling)
S-Adenosyl-L-methionine + (S)-3'-Hydroxycoclaurine <=> S-Adenosyl-homocysteine + H+ + (S)-Norreticuline (rxn03527; conditional)
S-Adenosyl-L-methionine + (S)-Norreticuline <=> S-Adenosyl-homocysteine + H+ + (+)-Reticuline (rxn03526; conditional)
O2 + (+)-Reticuline => H2O2 + (S)-Scoulerine (rxn02710; conditional)
NADPH + O2 + H+ + (S)-Scoulerine => 2 H2O + NADP + (S)-Cheilanthifoline (rxn02712; conditional)
NADPH + O2 + H+ + (S)-Cheilanthifoline => 2 H2O + NADP + Stylopine (rxn03206; conditional)
S-Adenosyl-L-methionine + Stylopine <=> S-Adenosyl-homocysteine + (S)-cis-N-methylstylopine (rxn03207; conditional)
NADPH + O2 + (S)-cis-N-methylstylopine => H2O + NADP + Protopine (rxn03215; conditional)
NADPH + O2 + H+ + Protopine => H2O + NADP + 6-Hydroxyprotopine (rxn03214; conditional)
6-Hydroxyprotopine <=> 2 H2O + Dihydrosanguinarine (rxn03216; gapfilling)
NADPH + O2 + H+ + Dihydrosanguinarine => H2O + NADP + 10-Hydroxydihydrosanguinarine (rxn03217; conditional)
S-Adenosyl-L-methionine + 10-Hydroxydihydrosanguinarine <=> S-Adenosyl-homocysteine + H+ + Dihydrochelirubine (rxn03221; conditional)
O2 + H+ + Dihydrochelirubine => H2O2 + Chelirubine (rxn03220; conditional)
NADPH + O2 + H+ + 2 (R)-N-Methylcoclaurine => 2 H2O + NADP + Guattegaumerine (rxn03530; conditional)
S-Adenosyl-L-methionine + N-Norreticuline <=> S-Adenosyl-homocysteine + H+ + (R)-Reticuline (rxn03531; conditional)
Tryptamine + Protoemetine <=> H2O + H+ + Deoxytubulosine (rxn04124; gapfilling)
H2O + Protoemetine <=> Ankorine (rxn04126; gapfilling)
2 NADP + (R)-Canadine <=> 2 NADPH + H+ + Berberine (rxn04955; conditional)
O2 + L-Tyrosine + Tetrahydrobiopterin => L-Dopa + 4a-Hydroxytetrahydrobiopterin (rxn04990; conditional)
NADPH + H+ + N-Demethylnarwedine <=> NADP + Norgalanthamine (rxn12088; gapfilling)
S-Adenosyl-L-methionine + Norgalanthamine <=> S-Adenosyl-homocysteine + H+ + Galantamine (rxn12087; conditional)
S-Adenosyl-L-methionine + Isoandrocymbine <=> S-Adenosyl-homocysteine + H+ + O-Methylandrocymbine (rxn12095; conditional)
S-Adenosyl-L-methionine + Floramultine <=> S-Adenosyl-homocysteine + H+ + Kreysigine (rxn12101; conditional)
O2 + 2 Columbamine => 2 H2O + 2 Berberine (rxn00035; conditional)
2 O2 + H+ + (S)-Canadine => 2 H2O2 + Berberine (rxn02067; conditional)
S-Adenosyl-L-methionine + Columbamine <=> S-Adenosyl-homocysteine + H+ + Palmatine (rxn02641; conditional)
2 NADPH + S-Adenosyl-L-methionine + Palmatine <=> 2 NADP + S-Adenosyl-homocysteine + Corydaline (rxn05008; conditional)
2 O2 + H+ + Isocorypalmine => 2 H2O2 + Columbamine (rxn02642; conditional)
S-Adenosyl-L-methionine + (S)-3'-Hydroxy-N-methylcoclaurine <=> S-Adenosyl-homocysteine + H+ + (+)-Reticuline (rxn02711; conditional)
NADPH + O2 + H+ + (+)-Reticuline => 2 H2O + NADP + (S)-Corytuberine (rxn14005; conditional)
S-Adenosyl-L-methionine + (S)-Corytuberine <=> S-Adenosyl-homocysteine + Magnoflorine (rxn14200; conditional)
S-Adenosyl-L-methionine + (S)-Scoulerine <=> S-Adenosyl-homocysteine + H+ + Isocorypalmine (rxn02713; conditional)
S-Adenosyl-L-methionine + Isocorypalmine <=> S-Adenosyl-homocysteine + H+ + Tetrahydropalmatine (rxn02857; conditional)
2 O2 + H+ + Tetrahydropalmatine => 2 H2O2 + Palmatine (rxn13952; conditional)
NADPH + O2 + (S)-N-Methylcanadine => H2O + NADP + Allocryptopine (rxn02715; conditional)
Dopamine + 4-Hydroxyphenylacetaldehyde <=> H2O + H+ + (S)-Norcoclaurine (rxn02997; conditional)
S-Adenosyl-L-methionine + (S)-Norcoclaurine <=> S-Adenosyl-homocysteine + H+ + (S)-Coclaurine (rxn03472; conditional)
S-Adenosyl-L-methionine + (S)-Coclaurine <=> S-Adenosyl-homocysteine + H+ + (S)-N-Methylcoclaurine (rxn03208; conditional)
NADPH + O2 + H+ + (S)-N-Methylcoclaurine + (R)-N-Methylcoclaurine => 2 H2O + NADP + Berbamunine (rxn03210; conditional)
NADPH + O2 + H+ + Isocorypalmine => 2 H2O + NADP + (S)-Canadine (rxn03051; conditional)
S-Adenosyl-L-methionine + (S)-Canadine <=> S-Adenosyl-homocysteine + (S)-N-Methylcanadine (rxn13993; conditional)
O2 + H+ + Dihydrosanguinarine => H2O2 + Sanguinarine (rxn03218; conditional)
S-Adenosyl-L-methionine + 12-Hydroxychelirubine <=> S-Adenosyl-homocysteine + H+ + Dihydromacarpine (rxn03219; conditional)
O2 + H+ + Dihydromacarpine => H2O2 + Macarpine (rxn03261; conditional)
NADPH + O2 + H+ + Dihydrochelirubine => H2O + NADP + 12-Hydroxychelirubine (rxn03222; conditional)
NADPH + O2 + H+ + (R)-N-Methylcoclaurine + (S)-Coclaurine => 2 H2O + NADP + 2'-Norberbamunine (rxn03525; conditional)
NADPH + O2 + H+ + (S)-N-Methylcoclaurine => H2O + NADP + (S)-3'-Hydroxy-N-methylcoclaurine (rxn03997; conditional)
Secologanin + Dopamine <=> H2O + H+ + Deacetylipecoside (rxn04006; conditional)
Secologanin + Dopamine <=> H2O + H+ + Deacetylisoipecoside (rxn04007; conditional)